Type: protein
Organism: Homo sapiens

Targets:
- [this protein] up-regulates DBNL by phosphorylation at Tyr344, Tyr334. PMID 14557276
- [this protein] up-regulates the activity of DUSP3 by phosphorylation at Tyr138. PMID 12447358
- [this protein] up-regulates DUSP3 by phosphorylation at Tyr138. PMID 12447358
- [this protein] up-regulates the activity of GAB2 by phosphorylation at Tyr614. PMID 11572860
- [this protein] up-regulates the activity of LAT by phosphorylation at Tyr161, Tyr191, Tyr255, Tyr 132, Tyr220, Tyr200, Tyr156. PMID 11368773, PMID 29915297
- [this protein] up-regulates LCP2 by phosphorylation at Tyr113, Tyr145, Tyr128, Tyr423, Tyr426. PMID 9047237, PMID 8702662
- [this protein] up-regulates the activity of LCP2 by phosphorylation at Tyr113, Tyr145, Tyr128. PMID 12817019
- [this protein] up-regulates the activity of MAPK14 by phosphorylation at Tyr323. PMID 15735648, PMID 29440413
- [this protein] up-regulates the activity of MUC1 by phosphorylation at Tyr1203. PMID 14766232
- [this protein] up-regulates SH2B3 by phosphorylation at Tyr273. PMID 9169414
- [this protein] up-regulates SHC1 by phosphorylation at Tyr427, Tyr349, Tyr350. PMID 9710204
- [this protein] up-regulates the activity of SLC39A6 by phosphorylation. PMID 34394081
- [this protein] up-regulates the activity of VAV1 by phosphorylation. PMID 23620790
- [this protein] up-regulates the activity of [this protein] by phosphorylation at Tyr319, Tyr126, Tyr493, Tyr492, Tyr315, Tyr292. PMID 10037717, PMID 7961936, PMID 16049944, PMID 8756661, PMID 11828374

Regulator: ZAP70
Identifier: P43403
Protein name: Tyrosine-protein kinase ZAP-70